Glutamate Metabolism in Salmonella pan-reactome
Subsystem of iYS1720, a genome-scale metabolic model of Salmonella pan-reactome. It holds 5 reactions and 6 genes.

1. Glutaminase, EC 6.3.5.2, 4.3.3.6, 6.3.5.5, 1.4.7.1, 6.3.5.4, 3.5.1.2, 6.3.4.2, 1.4.1.13, 3.5.1.38
   L-Glutamine + H2O -> L-Glutamate + Ammonium  (periplasm)
   Genes: AnsB [STM3106]

2. Glutamine synthetase, EC 6.3.1.2
   ATP + L-Glutamate + Ammonium -> ADP + L-Glutamine + H+ + Phosphate  (cytosol)
   Genes: GlnA [STM4007]

3. Glutaminase, EC 6.3.5.2, 4.3.3.6, 6.3.5.5, 1.4.7.1, 6.3.5.4, 3.5.1.2, 6.3.4.2, 1.4.1.13, 3.5.1.38
   L-Glutamine + H2O -> L-Glutamate + Ammonium  (cytosol)
   Genes: YneH [STM1525]

4. Glutamate dehydrogenase (NADP), EC 1.4.1.13, 1.4.1.3, 1.4.1.4
   L-Glutamate + H2O + NADP+ <-> 2-Oxoglutarate + H+ + NADPH + Ammonium  (cytosol)
   Genes: GdhA [STM1299]

5. Glutamate synthase (NADPH), EC 1.4.1.13
   2-Oxoglutarate + L-Glutamine + H+ + NADPH -> 2 L-Glutamate + NADP+  (cytosol)
   Genes: GltB [STM3330] and GltD [STM3331]